chlorophyll a degradation III

3 reactions in ModelSEED biochemistry, ordered through shared intermediates.

1. chlorophyll chlorophyllidohydrolase (rxn03895): H2O + Chlorophyll a <=> 2 H+ + Phytol + Chlorophyllide. EC 3.1.1.14
2. chlorophyllide magnesium-lyase (pheophorbide-forming) (rxn15901): 2 H+ + Chlorophyllide <=> Mg + Pheophorbide a. EC 4.99.1.10
3. unnamed reaction (rxn45947): Pheophorbide a <=> Pyropheophorbide a

Classes: Chlorophyll a Degradation; Tetrapyrrole Degradation; Cofactor, Prosthetic Group, Electron Carrier Degradation; Degradation/Utilization/Assimilation